Reaction: O2 + 1,2-Dihydroxy-3-ketopent-1-ene <-> Formate + Propanoate + Carbon monoxide (SABIO-RK)
MetaNetX Reaction: MNXR131635

Oryza sativa: acireductone dioxygenase (Ni2+-requiring) (EC 1.13.11.53), ARD1 (A2Z7C4). Source: The immediate-early ethylene response gene OsARD1 encodes an acireductone dioxygenase involved in recycling of the ethylene precursor S-adenosylmethionine (PMID 16297065).
  O2 + 1,2-Dihydroxy-3-ketopent-1-ene => Propanoate + Formate + Carbon monoxide; cofactor Ni2+; recombinant; pH 7.5, 25 °C; Km(1,2-Dihydroxy-3-ketopent-1-ene) 4.4e-05 M